MNXR207123: reaction in the MetaNetX namespace

Reaction: CO2 (MNXM13) + acyl carrier protein (MNXM1563620) + 3-Oxohexanoyl-ACP (MNXM1563638) = Butyryl-ACP (MNXM1563637) + Malonyl-[acyl-carrier protein] (MNXM1564024)
Not balanced or not checked.
Compounds:
- CO2 (MNXM13; chebi:16526), CO2, charge 0, SMILES O=C=O
- acyl carrier protein (MNXM1563620; vmhM:ACP), H4S*, charge 0, SMILES [H]S[*]([H])([H])[H]
- 3-Oxohexanoyl-ACP (MNXM1563638; vmhM:HC01589), C6H9O2S*, charge 0, SMILES [*]SC(=O)CC(=O)CCC
- Butyryl-ACP (MNXM1563637; vmhM:HC01588), C4H7OS*, charge 0, SMILES [*]SC(=O)CCC
- Malonyl-[acyl-carrier protein] (MNXM1564024; vmhM:malACP), C3H3O3S*, charge 0, SMILES [*]SC(=O)CC(=O)O

The same reaction in each source database:
- VMH r0760: h + Malonyl-[acyl-carrier protein] + Butyryl-ACP => Carbon dioxide + acyl carrier protein + 3-Oxohexanoyl-ACP
